(R,R)-butane-2,3-diol biosynthesis in Methylococcus capsulatus (strain ATCC 33009 / NCIMB 11132 / Bath)

Class: Polyol metabolism

Sub-pathway: (R,R)-butane-2,3-diol from pyruvate
Step 2 of 3: Alpha-acetolactate decarboxylase, gene budA (MCA1838), UniProt Q607C3, EC 4.1.1.5
  (2S)-2-acetolactate + H(+) = (R)-acetoin + CO2 [RHEA:21580]
